LIG1 (ligase I, DNA, ATP-dependent)
Signalling relations curated in SPIKE. Organism: Homo sapiens.

Upstream: TOP1 inhibits (-) the regulation of Damage processing by LIG1 by mrna stability, acting on LIG1 [Plo 2003, PMID 13679147]
Upstream: TOP1 inhibits (-) the regulation of the regulation of End of the repair process by SSB by LIG1 by indirect, acting on LIG1 [Malanga 2004, PMID 14699148] [Plo 2003, PMID 13679147]
Downstream: LIG1 activates (+) Damage processing [Auclair 2009, PMID 19440044]
Downstream: LIG1 activates (+) the regulation of End of the repair process by SSB, acting on SSB [McCullough 1999, PMID 10872450]
Interacts with: INPP1 (IP) [PMID 16169070]; HCLS1 (IP) [PMID 16713569]; TUBB3 (IP) [PMID 16169070]; TUBB4A (Y2H) [PMID 17145710]